yxiA
Bacillus subtilis 168, DBTBS 4.1

Genes
Genes Synonyms Direction Genome position Function COG ID
yxiA
- 4038484..4039893

 

Operon evidence: Northern blotting (1.5 kb transcript)
Reference: Yoshida K, et al. (2000), BSORF

Promoters

No Data

Terminator

Terminator sequence Absolute position Position from stop codon Free energy [kcal/mol] Downstream of
GAAGCGCCTTCGAGGGAAGGTGTTTTTTTATGAGCTT
     >>>>>>    <<<<<<
4039439..4039454
-970..-955
-10.0
yxiA
